MNXR180744: 1-octadec-11-enoyl-sn-glycerol 3-phosphate O-acyltransferase ((11Z)-C18:1) (CoA substrate)

Reaction: 1-(11Z)-octadecenoyl,2-(11Z)-octadecenoyl-sn-glycerol 3-phosphate + CoA = (11Z)-octadecenoyl-CoA + 1-octadec-11-enoyl-sn-glycerol 3-phosphate
Not balanced or not checked.
Compounds:
- 1-(11Z)-octadecenoyl,2-(11Z)-octadecenoyl-sn-glycerol 3-phosphate (MNXM145833; biggM:pa18111Z18111Z)
- CoA (MNXM727276; chebi:57287), C21H32N7O16P3S, charge -4, SMILES CC(C)(COP(=O)([O-])OP(=O)([O-])OC[C@H]1O[C@@H](N2C=NC3=C2N=CN=C3N)[C@H](O)[C@@H]1OP(=O)([O-])[O-])[C@@H](O)C(=O)NCCC(=O)NCCS
- (11Z)-octadecenoyl-CoA (MNXM728520; chebi:75121), C39H64N7O17P3S, charge -4, SMILES CCCCCC/C=C\CCCCCCCCCC(=O)SCCNC(=O)CCNC(=O)[C@H](O)C(C)(C)COP(=O)([O-])OP(=O)([O-])OC[C@H]1O[C@@H](N2C=NC3=C2N=CN=C3N)[C@H](O)[C@@H]1OP(=O)([O-])[O-]
- 1-octadec-11-enoyl-sn-glycerol 3-phosphate (MNXM732146; seedM:cpd15328)

The same reaction in each source database:
- ModelSEED rxn34860 (1-octadec-11-enoyl-sn-glycerol 3-phosphate O-acyltransferase ((11Z)-C18:1) (CoA substrate); R_AGPATCOA18111Z18111Z): 1-octadec-11-enoyl-sn-glycerol 3-phosphate + (11Z)-octadecenoyl-coa = CoA + 1-(11Z)-octadecenoyl,2-(11Z)-octadecenoyl-sn-glycerol 3-phosphate
